MNXR198847: 2-Acyl-sn-glycero-3-phosphatidate (n-C18:0) transporter via facilitated diffusion (periplasm)

Reaction: 2-octadecanoyl-sn-glycerol 3-phosphate [side 1] = 2-octadecanoyl-sn-glycerol 3-phosphate [side 2]
Mass and charge balanced. Transport between compartments.
Compounds:
- 2-octadecanoyl-sn-glycerol 3-phosphate (MNXM1370228; seedM:cpd15358)

The same reaction in each source database:
- ModelSEED rxn07937 (2-Acyl-sn-glycero-3-phosphatidate (n-C18:0) transporter via facilitated diffusion (periplasm); 2-Acyl-sn-glycero-3-phosphatidate (n-C18:0) transporter via facilitated diffusion; 2AGPA180tipp): 2-octadecanoyl-sn-glycerol 3-phosphate [outside] = 2-octadecanoyl-sn-glycerol 3-phosphate [inside]
